MNXR185714: reaction in the MetaNetX namespace

Reaction: 2 S-adenosyl-L-homocysteine (MNXM1102167) + 4 CO2 (MNXM13) + 5 NADP(+) (MNXM5) + 4 ACP (MNXM740696) + a (3S,4R,6E,8R,9S)-3,9-dihydroxy-4,8-dimethyldec-6-enoyl-[acp] (MNXM743922) + 2 H2O (WATER) = 2 S-adenosyl-L-methionine (MNXM1363767) + Acetyl-ACP (MNXM727677) + 4 Malonyl-acyl-carrierprotein- (MNXM731940) + 5 NADPH (MNXM738702)
Not balanced or not checked.
Compounds:
- S-adenosyl-L-homocysteine (MNXM1102167; chebi:57856), C14H20N6O5S, charge 0, SMILES NC1=NC=NC2=C1N=CN2[C@@H]1O[C@H](CSCC[C@H]([NH3+])C(=O)[O-])[C@@H](O)[C@H]1O
- CO2 (MNXM13; chebi:16526), CO2, charge 0, SMILES O=C=O
- NADP(+) (MNXM5; chebi:58349), C21H25N7O17P3, charge -3, SMILES NC(=O)C1=CC=C[N+]([C@@H]2O[C@H](COP(=O)([O-])OP(=O)([O-])OC[C@H]3O[C@@H](N4C=NC5=C4N=CN=C5N)[C@H](OP(=O)([O-])[O-])[C@@H]3O)[C@@H](O)[C@H]2O)=C1
- ACP (MNXM740696; seedM:cpd11493)
- a (3S,4R,6E,8R,9S)-3,9-dihydroxy-4,8-dimethyldec-6-enoyl-[acp] (MNXM743922; metacycM:MMPD-Product-ACP), C26H45N3O11PS*2, charge -1, SMILES [*]N[C@@H](COP(=O)([O-])OCC(C)(C)[C@@H](O)C(=O)NCCC(=O)NCCSC(=O)C[C@H](O)[C@H](C)C/C=C/[C@@H](C)[C@H](C)O)C([*])=O
- H2O (WATER; mnx:WATER), H2O, charge 0, SMILES [H]O[H]
- S-adenosyl-L-methionine (MNXM1363767; chebi:59789), C15H23N6O5S, charge 1, SMILES C[S+](CC[C@H]([NH3+])C(=O)[O-])C[C@H]1O[C@@H](N2C=NC3=C2N=CN=C3N)[C@H](O)[C@@H]1O
- Acetyl-ACP (MNXM727677; seedM:cpd11494)
- Malonyl-acyl-carrierprotein- (MNXM731940; seedM:cpd11492)
- NADPH (MNXM738702; chebi:57783), C21H26N7O17P3, charge -4, SMILES NC(=O)C1=CN([C@@H]2O[C@H](COP(=O)([O-])OP(=O)([O-])OC[C@H]3O[C@@H](N4C=NC5=C4N=CN=C5N)[C@H](OP(=O)([O-])[O-])[C@@H]3O)[C@@H](O)[C@H]2O)C=CC1

The same reaction in each source database:
- ModelSEED rxn44417: 5 NADPH + 2 S-Adenosyl-L-methionine + 7 H+ + 4 Malonyl-acyl-carrierprotein- + Acetyl-ACP = 2 H2O + 5 NADP + 4 CO2 + 2 S-Adenosyl-homocysteine + 4 ACP + (3S,4R,6E,8R,9S)-3,9-dihydroxy-4,8-dimethyldec-6-enoyl-[acp]
